Pathway figure: Diagram of the proteins and precursor/product sugars involved with guanosine diphosphate-fucose synthesis, Golgi transport and attachment of core fucose to N-linked glycoproteins
Paper: Expression of genes that control core fucosylation in hepatocellular carcinoma: Systematic review. Pamela A Norton, et al. World J Gastroenterol. 2019 Jun 21;25(23):2947-2960. PMC6589740, F1
Text mining of the figure suggests these Homo sapiens genes: FPGT, SLC35C1, FUT8, GMDS
Text mining of the figure suggests these Mus musculus genes: Fpgt, Slc35c1, Fut8, Gmds

Caption: Diagram of the proteins and precursor/product sugars involved with guanosine diphosphate-fucose synthesis, Golgi transport and attachment of core fucose to N-linked glycoproteins. Proteins are designated by the symbols of the genes that encode them (bold). The more dominant de novo synthesis pathway is shown at the bottom, the salvage pathway is at the top. Diagram is based on previous studies[,]. GDP: Guanosine diphosphate.
